Reactions and enzymes of one metabolic pathway
1. geranyl diphosphate + H2O = geranyl phosphate + phosphate
   enzyme: geranyl diphosphate phosphohydrolase (EC 3.6.1.68) [Homo sapiens NUDT15, NUDT18, PLPP6; Mus musculus Nudt15, Nudt18, Plpp6]
   note: natural substrates
   ids: MetaCyc RXN-17104; BRENDA BR51531
2. geranyl phosphate + H2O = geraniol + phosphate
   enzyme:  (EC 3.1.3); lipid-phosphate phosphatase (EC 3.1.3.76) [Homo sapiens EPHX2; Mus musculus Ephx2]; prenyl-diphosphatase (EC 3.1.7.1); no enzyme assigned
   note: natural substrates
   ids: MetaCyc RXN-17102; BRENDA BS379794
Gene names in square brackets are Swiss-Prot proteins with that EC number.

Pathway: geraniol biosynthesis (cytosol) (MetaCyc pathway; reactions matched in BKMS-react)